Pathway figure: Proposed model of early pathologic events occurring in the lacrimal glands of C57BL/6.NOD-Aec1Aec2 male mice defined by changes in gene expression
Paper: Gene Expression Profiling of Early-Phase Sjögren's Syndrome in C57BL/6.NOD-Aec1Aec2 Mice Identifies Focal Adhesion Maturation Associated with Infiltrating Leukocytes. Ammon B. Peck, et al. Invest Ophthalmol Vis Sci. 2011 Jul;52(8):5647-5655. PMC3176054, Figure 5
Possible Homo sapiens genes, matched automatically to the figure's text: JUP, DSG2, DSP, SRC

Caption: Proposed model of early pathologic events occurring in the lacrimal glands of C57BL/6.NOD-Aec1Aec2 male mice defined by changes in gene expression. (a) Pre-autoimmune phase turnover of interepithelial junctions of lacrimal glands, with the migration of leukocytes into the glands to form lymphocytic foci, a hallmark biomarker of SjS. The interepithelial junctions, consisting of tight junctions, gap junctions, adherens, desmosomes, and focal adhesions, maintain cell-cell homeostasis and tissue integrity and at the same time tightly regulate solute movement through the paracellular spaces. Cellular emigration between cells requires changes in the interepithelial junctions, opening a pathway for cells to move through the tissues. The present study has shown changes in gene expression for proteins within each of the molecular complexes composing the interepithelial junctions. Of special interest for future studies are changes in the desmosomes and ZO molecules because of their associated signaling pathways. (b) Model of FA maturation during the early changes in lacrimal gland homeostasis of SjS-predisposed C57BL/6.NOD-Aec1Aec2 mice. Integrins represent the principal cell surface adhesion receptors mediating cell-ECM adhesion plus lateral association with cell surface proteins that, in turn, provide bidirectional signaling across membranes. Integrin clustering occurs through ECM contact, an event that initiates intracellular aggregation of signaling molecules that then activate nonreceptor tyrosine kinases and increased tyrosine phosphorylation of proteins subsequently recruited to the integrin-ECM adhesion. The specific makeup of the integrin-binding proteins such as talin, adapter molecules such as paxillin or vinculin, and enzymes such as Src that are subsequently recruited, determines the downstream function. In the present study, the differentially expressed genes suggest cell emigration and contractility, consistent with the immunohistochemical staining of lacrimal gland tissue during the development of disease.
